Relations of Homo sapiens all-trans-4-hydroxyretinoic acid in Comparative Toxicogenomics Database, through Pathway Commons

all-trans-4-hydroxyretinoic acid is produced from all-trans-retinoic acid [PMID 9716180, 10823918, 11181079, 12711469].